Reaction: H2O + Kojibiose <-> 2 beta-D-Glucose (SABIO-RK)
MetaNetX Reaction: MNXR172280

Bacteroides thetaiotaomicron: glucan 1,4-alpha-glucosidase (EC 3.2.1.3).
  - Kojibiose + H2O => beta-D-Glucose; rate law Michaelis-Menten; recombinant; pH 6.5, 37 °C; kcat/Km(Kojibiose) 5.89e+04 M^-1 s^-1, Km(Kojibiose) 0.00239 ± 0.00021 M, kcat 141 ± 7.6 s^-1, concentration(unknown compound) 2.4e-09 to 1.2e-08 M